A drug

[Properties]
* Formula: C25H27N3O2S
* Exact mass: 433.1824
* Mol weight: 433.57

[Efficacy]
* Antipsychotic

[Diseases]
* Major depressive disorder
* Schizophrenia

[Targets]
* DRD2
* HTR1A
* HTR2A

[Pathways of the targets]
* Neuroactive ligand-receptor interaction (hsa04080)
* Serotonergic synapse (hsa04726)
* Dopaminergic synapse (hsa04728)

[Metabolism]
* Enzyme: CYP3A4, CYP2D6

[Class]
* Neuropsychiatric agent
* DG01483  5-HT1A-receptor agonist
* Metabolizing enzyme substrate
* DG01644  CYP2D6 substrate
* DG01633  CYP3A/CYP3A4 substrate
* DG02913  CYP3A4 substrate

The drug described above: Brexpiprazole (JAN/USAN/INN)
KEGG drug D10309
Also called: Rexulti (TN)

[Classification]
* Anatomical Therapeutic Chemical (ATC) classification > N NERVOUS SYSTEM > N05 PSYCHOLEPTICS > N05A ANTIPSYCHOTICS > N05AX Other antipsychotics > N05AX16 Brexpiprazole
* USP drug classification > Antipsychotics > 2nd Generation/Atypical > Brexpiprazole
* Therapeutic category of drugs in Japan > 1  Agents affecting nervous system and sensory organs > 11  Agents affecting central nervous system > 117  Psychotropics > 1179  Others
* Drug groups > Neuropsychiatric agent > DG01483  5-HT1A-receptor agonist > DG03365  Brexpiprazole
* Drug groups > Metabolizing enzyme substrate > DG01644  CYP2D6 substrate > DG03365  Brexpiprazole
* Drug groups > Metabolizing enzyme substrate > DG01633  CYP3A/CYP3A4 substrate > DG02913  CYP3A4 substrate > DG03365  Brexpiprazole
* Target-based classification of drugs > G Protein-coupled receptors > Rhodopsin family > Dopamine > DRD2
* Target-based classification of drugs > G Protein-coupled receptors > Rhodopsin family > Serotonin > HTR1A
* Target-based classification of drugs > G Protein-coupled receptors > Rhodopsin family > Serotonin > HTR2A
* New drug approvals in the USA [br08319.html] > New molecular entities and new therapeutic biological products
* New drug approvals in Europe [br08329.html] > European public assessment reports (EPAR) authorised medicine
* New drug approvals in Japan [br08318.html] > Drugs with new active ingredients
* New drug approvals in the USA, Europe and Japan [br08328.html] > Approval dates by FDA, EMA and PMDA
* Drug metabolizing enzymes and transporters [br08309.html] > Drug metabolizing enzymes
* Pharmacogenomic biomarkers [br08341.html] > Polymorphisms and mutations affecting drug response

[Comment]
* Serotonin-dopamine activity modulator (SDAM)
* Treatment of schizophrenia, psychiatric disorders
* Therapeutic category: 1179
* ATC code: N05AX16
* Chemical structure group: DG03365
* Product (DG03365): D10309<JP/US>

[Cross-references]
* CAS: 913611-97-9
* PubChem: 172232423
